Reaction: 3 Malonyl-CoA + Cinnamoyl-NAC <-> 3 Coenzyme A + 3 CO2 + 2',4',6'-Trihydroxychalcone + N-Acetylcysteamine (SABIO-RK)

Scutellaria baicalensis: naringenin-chalcone synthase (EC 2.3.1.74).
  Cinnamoyl-NAC + Malonyl-CoA => N-Acetylcysteamine + 2',4',6'-Trihydroxychalcone + CO2 + Coenzyme A; rate law Michaelis-Menten; pH 7.5, 30 °C; kcat 0.008833 ± 0.0003333 s^-1, kcat/Km(Cinnamoyl-NAC) 1390 M^-1 s^-1, concentration(Cinnamoyl-NAC) 1.08e-05 to 5.4e-05 M, concentration(Malonyl-CoA) 0.000108 M, concentration(unknown compound) 0.01 mg/ml, Km(Cinnamoyl-NAC) 6.3e-06 ± 1.26e-06 M